RHEA:51920: a quinone + AH2 = a quinol + A

Left side:
- a quinone [1,4-benzoquinones]: CHEBI:132124; formula C6O2R4, charge 0; SMILES [1*]C1=C([2*])C(=O)C([3*])=C([4*])C1=O
- AH2 [hydrogen donor]: CHEBI:17499; formula H2R, charge 0; SMILES [H]*[H]
Right side:
- a quinol [hydroquinones]: CHEBI:24646; formula C6H2O2R4, charge 0; SMILES [1*]c1c([2*])c(O)c([3*])c([4*])c1O
- A [hydrogen acceptor]: CHEBI:13193; formula R, charge 0; SMILES *
Reaction SMILES (left to right): [1*]C1=C([2*])C(=O)C([3*])=C([4*])C1=O.[H]*[H]>>[1*]C1=C(O)C([4*])=C([3*])C(O)=C1[2*].*
Status: approved, chemically balanced.
General form of 3 reaction(s):
- a quinone + NADH + H(+) = a quinol + NAD(+) (RHEA:46160)
- a quinone + NADPH + H(+) = a quinol + NADP(+) (RHEA:46164)
- a 5-methoxy-2-methyl-3-(all-trans-polyprenyl)benzene-1,4-diol + A = a 5-methoxy-2-methyl-3-(all-trans-polyprenyl)benzoquinone + AH2 (RHEA:81207)

Literature: PMID:10683249, PMID:9485311, PMID:2226388, PMID:7568029
